Causal activity model. Organism: Danio rerio.

1. protein homodimerization activity, enabled by casp3b [PMID 35670809]

Gene products: casp3b

Model: protein dimerization enabled by casp3b (D.rerio)